Ube2v1 (MGI:MGI:1913839)
GO-CAM causal activity model. Organism: Mus musculus.

Annotated activities:
- Ube2v1 acts causally upstream of or within error-free postreplication DNA repair [genetic interaction: PMID 11406273]
- Ube2v1 has protein binding; input Ube2n [physical interaction: PMID 12039045]
- Ube2v1 has protein binding [physical interaction: PMID 11406273]
- Ube2v1 has ubiquitin conjugating enzyme binding; input Ube2n [physical interaction: PMID 23776175]
Other statements:
- Ube2v1 (contributes to ubiquitin conjugating enzyme activity) [direct assay: PMID 22797923]
- Ube2v1 (part of protein-containing complex) [sequence orthology: PMID 22797923]